Ankrah2021 - Genome scale metabolic model of Drosophila gut microbe Lactobacillus brevis (BioModels MODEL2002040005): Glutamine biosynthesis
Organism: Levilactobacillus brevis
1 reaction and 1 gene.

1. Glutamine synthetase (GLNS), EC 6.3.1.2
   ATP + L-Glutamate + Ammonium -> ADP + L-Glutamine + H+ + Phosphate  (cytoplasm)
   Genes: LbDm2_0356